Relations of Homo sapiens IFNA1 in Comparative Toxicogenomics Database, through Pathway Commons
Gene-to-gene relations here were derived automatically, often by joining two papers through a shared chemical. They need not mean that one gene acts on the other.

IFNA1 catalyses a step that precedes the step catalysed by ABCC5 [PMID 15897250, 16568373]; HIF1A [PMID 16568373, 17066447].
IFNA1 changes the state of A1BG [PMID 16005709, 23896426]; A2M [PMID 16005709, 23896426]; ADRB2 [PMID 11752207, 16005709, 16567806]; AGT [PMID 16005709, 23896426]; AHSG [PMID 16005709, 23896426]; ALB [PMID 16005709, 17034863, 23896426]; ALDOA [PMID 14534351, 16005709]; ALG2 [PMID 16005709, 18997320]; AMBP [PMID 16005709, 23896426]; APCS [PMID 16005709, 23896426]; APLP1 [PMID 16005709, 24855651]; APLP2 [PMID 16005709, 24855651]; APOA1 [PMID 16005709, 23896426]; APOA2 [PMID 16005709, 23896426]; APOA4 [PMID 16005709, 23896426]; APOB [PMID 16005709, 16568373, 23896426, 32535746]; APOC3 [PMID 16568373, 32535746]; APOE [PMID 16005709, 23896426]; APOL1 [PMID 16005709, 23896426]; APP [PMID 15699049, 16005709, 16266835, 16325427, 16404590, 16648635 and 4 more]; ARNT [PMID 11739637, 16005709]; ASPA [PMID 16005709, 17027983, 17194761]; ATXN3 [PMID 16005709, 17300980]; BAX [PMID 16568373, 19097688]; BDKRB1 [PMID 11880373, 16005709].
IFNA1 changes the state of BID [PMID 10568827, 10779637, 10891390, 12414664, 14607657, 15754201 and 11 more]; C1QB [PMID 16005709, 23896426]; C1QC [PMID 16005709, 23896426]; C1R [PMID 16005709, 23896426]; C1S [PMID 16005709, 23896426]; C3 [PMID 16005709, 23896426]; C4B [PMID 16005709, 23896426]; C4BPA [PMID 16005709, 23896426]; C4BPB [PMID 16005709, 23896426]; C5 [PMID 16005709, 23896426]; C6 [PMID 16005709, 23896426]; C8A [PMID 16005709, 23896426]; C8B [PMID 16005709, 23896426]; C8G [PMID 16005709, 23896426]; CASP1 [PMID 15162350, 16568373]; CASP3 [PMID 10779637, 12414664, 15120327, 15282376, 15996812, 16005709 and 26 more]; CASP6 [PMID 16568373, 18497562]; CASP7 [PMID 16568373, 26544897]; CASP8 [PMID 16568373, 19816940, 20876774, 26544897]; CASP9 [PMID 15546879, 16005709, 16568373, 17498489, 19816940, 29115570]; CCS [PMID 15736924, 16005709]; CDH1 [PMID 16005709, 16844947]; CDKN1A [PMID 15489892, 16568373]; CES2 [PMID 16568373, 16963839]; CFB [PMID 16005709, 23896426].
IFNA1 changes the state of CFH [PMID 16005709, 23896426]; CFI [PMID 16005709, 23896426]; CLU [PMID 16005709, 23896426]; CP [PMID 16005709, 23896426]; CPN1 [PMID 16005709, 23896426]; CPN2 [PMID 16005709, 23896426]; CSNK2A1 [PMID 16005709, 22317921]; CTNNB1 [PMID 16005709, 16844947]; CTSB [PMID 16568373, 19816940]; CXCL8 [PMID 16005709, 16568373, 16606632, 30635848, 35147423]; DCD [PMID 16005709, 23896426]; DSP [PMID 16005709, 23896426]; E2F4 [PMID 16568373, 27129209]; EEF1A1 [PMID 14534351, 16005709]; EGR1 [PMID 16568373, 18757417]; EIF4E [PMID 15611226, 16568373]; EIF4EBP1 [PMID 15611226, 16568373]; ENO1 [PMID 14534351, 16005709]; EP300 [PMID 16568373, 27129209]; ESR1 [PMID 14640689, 16005709]; F12 [PMID 16005709, 23896426]; F13B [PMID 16005709, 23896426]; F2 [PMID 16005709, 23896426]; FCN3 [PMID 16005709, 23896426]; FGA [PMID 16005709, 23896426].
IFNA1 changes the state of FN1 [PMID 16005709, 23896426]; GAPDH [PMID 14534351, 16005709, 16568373, 17169984]; GCLC [PMID 16005709]; GH1 [PMID 12915731, 16005709]; GLRA1 [PMID 16005709, 16842826]; GSN [PMID 16005709, 23896426]; HBA1 [PMID 16005709, 23896426]; HBA2 [PMID 16005709, 23896426]; HBB [PMID 16005709, 16568373, 17169984, 23896426]; HBEGF [PMID 12972402, 16005709]; HDAC1 [PMID 16005709, 16439135]; HDAC4 [PMID 16005709, 16439135]; HDAC8 [PMID 16005709, 16681389]; HIF1A [PMID 11739637, 16005709]; HMOX1 [PMID 16005709, 17244614]; HP [PMID 16005709, 23896426]; HPR [PMID 16005709, 23896426]; HPX [PMID 16005709, 23896426]; HRG [PMID 16005709, 23896426]; HRNR [PMID 16005709, 23896426]; HSF1 [PMID 16005709, 16460681, 17244614]; HSPA1A [PMID 16005709, 16460681, 17244614]; ICAM1 [PMID 16005709, 16606632]; IFNG [PMID 16005709, 17150331]; IGF1 [PMID 9648927, 16005709].
IFNA1 changes the state of IGF1R [PMID 9648927, 16005709]; IGF2 [PMID 9648927, 16005709]; IGFALS [PMID 16005709, 23896426]; IGH [PMID 16005709, 23896426]; IGHA1 [PMID 16005709, 23896426]; IGHG1 [PMID 16005709, 23896426]; IGHG4 [PMID 16005709, 23896426]; IGHM [PMID 16005709, 23896426]; IGK [PMID 16005709, 23896426]; IGKV1-17 [PMID 16005709, 23896426]; IGKV3-20 [PMID 16005709, 23896426]; IGKV3D-15 [PMID 16005709, 23896426]; IGL [PMID 16005709, 23896426]; IGLV3-21 [PMID 16005709, 23896426]; IKBKB [PMID 16005709, 17029595]; IL10 [PMID 16005709, 17150331]; IL18 [PMID 15162350, 16568373]; IL1B [PMID 2107032, 8980878, 9368606, 16005709]; IL3 [PMID 1530641, 16005709]; IL6 [PMID 16005709, 16568373, 16606632, 35147423]; IL6ST [PMID 16005709, 16606632]; INS [PMID 16005709, 16362452, 16969698]; ITIH1 [PMID 16005709, 23896426]; ITIH2 [PMID 16005709, 23896426]; ITIH3 [PMID 16005709, 23896426].
IFNA1 changes the state of ITIH4 [PMID 16005709, 23896426]; JCHAIN [PMID 16005709, 23896426]; JUP [PMID 16005709, 23896426]; KLK3 [PMID 16005709, 17253189]; KLKB1 [PMID 16005709, 23896426]; KNG1 [PMID 16005709, 23896426]; KRT1 [PMID 16005709, 23896426]; KRT10 [PMID 16005709, 23896426]; KRT14 [PMID 16005709, 23896426]; KRT16 [PMID 16005709, 23896426]; KRT18 [PMID 15754201, 16568373]; KRT2 [PMID 16005709, 23896426]; KRT5 [PMID 16005709, 23896426]; KRT6A [PMID 16005709, 23896426]; KRT9 [PMID 16005709, 23896426]; LATS1 [PMID 16005709, 35027733]; LATS2 [PMID 16005709, 35027733]; LBP [PMID 16005709, 23896426]; LMNA [PMID 16568373, 18497562]; MDM2 [PMID 16005709, 16965791]; MDM4 [PMID 16005709, 16965791]; MGMT [PMID 12549918, 12974631, 16005709]; MID1 [PMID 16005709, 16529770]; MMP3 [PMID 12972402, 16005709]; MMP9 [PMID 16005709, 16606632, 17137715].
IFNA1 changes the state of MT1A [PMID 10548558, 16005709, 20329713, 22242602]; MT2A [PMID 1459136, 11087412, 15698955, 16005709, 16460681, 17224279 and 1 more]; MT3 [PMID 11087412, 11994011, 12081484, 12220637, 12405537, 12911326 and 8 more]; MTF1 [PMID 1459136, 16005709, 16460681, 21883094]; MVP [PMID 15750632, 16568373]; NCL [PMID 16568373, 17169984]; NFKB1 [PMID 16568373, 16637064]; NFKBIA [PMID 16005709, 17029595]; NFYA [PMID 16568373, 27129209]; NFYB [PMID 16568373, 27129209]; NME1 [PMID 14534351, 16005709]; ORM2 [PMID 16005709, 23896426]; P4HB [PMID 14534351, 16005709]; PARP1 [PMID 15896711, 15966574, 15996812, 16005709, 16472982, 16525653 and 20 more]; PDIA3 [PMID 14534351, 16005709]; PGLYRP2 [PMID 14506276, 16005709, 23896426]; PLG [PMID 16005709, 23896426]; PON1 [PMID 16005709, 23896426]; PRDX1 [PMID 14534351, 16005709]; PRLR [PMID 12915731, 16005709]; PSPH [PMID 14534351, 16005709]; PTK2 [PMID 10568827, 10779637, 10891390, 12107073, 12414664, 12934351 and 26 more]; PZP [PMID 16005709, 23896426]; RELA [PMID 16568373, 16637064]; S100A2 [PMID 16005709, 17050004, 17239974].
IFNA1 changes the state of S100A7 [PMID 16005709, 23896426]; S100A8 [PMID 16005709, 17050004]; S100A9 [PMID 16005709, 17050004]; SELENOP [PMID 16005709, 23896426]; SEMG1 [PMID 16005709, 16582407]; SEMG2 [PMID 16005709, 17253189]; SERPINA1 [PMID 16005709, 23896426]; SERPINA3 [PMID 16005709, 23896426]; SERPINA4 [PMID 16005709, 23896426]; SERPINA5 [PMID 16005709, 17253189]; SERPINA6 [PMID 16005709, 23896426]; SERPIND1 [PMID 16005709, 23896426]; SHBG [PMID 16005709, 23896426]; SIVA1 [PMID 16005709, 16683188]; SLC15A1 [PMID 16005709, 21712612]; SLC39A7 [PMID 16005709, 22317921]; SLC5A1 [PMID 16005709, 20073493]; SOD1 [PMID 16005709, 16583143, 17888947, 19325915, 26694608]; SP1 [PMID 15489892, 16005709, 16568373, 20073493]; STAT1 [PMID 7510216, 8232552, 10982844, 16214811, 17351669, 32953130]; STAT3; TF [PMID 16005709, 17034863, 23896426]; THBS1 [PMID 16568373, 18757417]; TNF [PMID 2107032, 8980878, 16005709, 22171008]; TNFAIP3 [PMID 16005709, 21035309].
IFNA1 changes the state of TP53 [PMID 15489892, 16005709, 16568373, 16768444, 16909841, 16963839 and 7 more]; TP73 [PMID 16005709, 17170001]; TPI1 [PMID 14534351, 16005709]; TRAF1 [PMID 16005709, 21035309]; TTR [PMID 16005709, 17630783, 23896426]; TUFM [PMID 14534351, 16005709]; UBE2C [PMID 16568373, 27129209]; VEGFA [PMID 16005709, 16606632]; VTN [PMID 16005709, 23896426]; XPA [PMID 10783332, 15265038, 16005709, 17512921, 28552776]; YBX1 [PMID 15750632, 16568373].
IFNA1 controls consumption of theophylline [PMID 9114909].
IFNA1 controls expression of AQP9 [PMID 20370541]; BAX [PMID 17045692, 17959036]; BCL2 [PMID 17959036]; BCL2L1 [PMID 17045692, 21474236]; BIRC3; BST2 [PMID 20370541]; C3AR1 [PMID 20370541]; CASP8 [PMID 21474236]; CCNA2 [PMID 20370541]; CCNB1 [PMID 20370541]; CCNL2 [PMID 20370541]; CCR5 [PMID 20370541]; CD1C [PMID 20370541]; CD38 [PMID 11583285]; CDC25A [PMID 20370541]; CDCA8 [PMID 20370541]; CDK1 [PMID 20370541]; CDK4 [PMID 20370541]; CDK6 [PMID 20370541]; CFLAR [PMID 17045692]; CPNE5 [PMID 20370541]; CSGALNACT1 [PMID 20370541]; CYP1B1 [PMID 20370541]; DDR2 [PMID 20370541]; DDX60L [PMID 20370541].
IFNA1 controls expression of DNA2 [PMID 20370541]; DTX3L [PMID 20370541]; EHF [PMID 20370541]; EPSTI1 [PMID 20370541]; ERV3-2 [PMID 20370541]; FCGR1A [PMID 20370541]; FGL2 [PMID 20370541]; FOXP3 [PMID 23962110]; GAS1 [PMID 20370541]; GBP1 [PMID 20370541]; GBP4 [PMID 20370541]; GRB7 [PMID 20370541]; H4C3 [PMID 20370541]; HERC6 [PMID 20370541]; HTR1A; IFI27 [PMID 20370541]; IFI35 [PMID 20370541]; IFI44L [PMID 20370541]; IFI6 [PMID 20370541]; IFIH1 [PMID 20370541]; IFIT1 [PMID 20370541]; IFIT2 [PMID 20370541]; IFIT5 [PMID 20370541]; IFITM1 [PMID 20370541]; IFNAR1.
IFNA1 controls expression of IFNAR2; IL10 [PMID 23962110]; IL2 [PMID 23962110]; IL4 [PMID 23962110]; IRF2 [PMID 20370541]; IRF7 [PMID 20370541]; ISG15 [PMID 20370541]; ITIH4 [PMID 20370541]; JAK2 [PMID 20370541]; LAMP3 [PMID 20370541]; LAP3 [PMID 20370541]; LGALS1 [PMID 20370541]; LGALS9 [PMID 20370541]; LILRA1 [PMID 20370541]; LILRB3 [PMID 20370541]; LILRB4 [PMID 20370541]; LY6E [PMID 20370541]; MDM2 [PMID 17959036]; MNDA [PMID 20370541]; MOV10 [PMID 20370541]; MT1G [PMID 20370541]; MT2A [PMID 20370541]; MVD [PMID 20370541]; MX1 [PMID 20370541]; MX2 [PMID 20370541].
IFNA1 controls expression of NEXN [PMID 20370541]; NR3C1; NT5C3A [PMID 20370541]; NUB1 [PMID 20370541]; NUF2 [PMID 20370541]; OAS1 [PMID 20370541]; OAS2 [PMID 20370541]; OAS3 [PMID 20370541]; PARP9 [PMID 20370541]; PCNA [PMID 20370541]; PF4 [PMID 20370541]; PGR [PMID 20370541]; PIERCE1 [PMID 20370541]; PIK3AP1 [PMID 20370541]; PKMYT1 [PMID 20370541]; PLSCR1 [PMID 20370541]; RAB17 [PMID 20370541]; RAB3B [PMID 20370541]; RASSF7 [PMID 20370541]; RGS6 [PMID 20370541]; RNF213 [PMID 20370541]; RSAD2 [PMID 20370541]; SAMD9L [PMID 20370541]; SAPCD2 [PMID 20370541]; SCIMP [PMID 20370541].
IFNA1 controls expression of SERPING1 [PMID 20370541]; SHFL [PMID 20370541]; SIGLEC1 [PMID 20370541]; SLC22A23 [PMID 20370541]; SLC24A4 [PMID 20370541]; SLC7A7 [PMID 20370541]; STAT1 [PMID 20370541]; STAT2 [PMID 20370541]; TCN1 [PMID 20370541]; TCN2 [PMID 20370541]; TLR7 [PMID 20370541]; TMEM97 [PMID 20370541]; TNC [PMID 20370541]; TNFSF10 [PMID 20370541]; TNFSF13B [PMID 20370541]; TNNI2 [PMID 20370541]; TP53 [PMID 17959036]; TP53AIP1; TRDMT1 [PMID 20370541]; TRIM22 [PMID 20370541]; TRIQK [PMID 20370541]; TRMT44 [PMID 20370541]; TTC21A [PMID 20370541]; TXLNGY [PMID 20370541]; TYMP.
IFNA1 controls expression of USP18 [PMID 20370541]; WDR62 [PMID 20370541]; ZNF629 [PMID 20370541].
IFNA1 controls production of 5-fluorouracil [PMID 16568373]; Zinc deficiency [PMID 16005709].
IFNA1 has its expression controlled by ANGPT1 [PMID 17786339]; ANGPT2 [PMID 17786339]; TYMP; VEGFA [PMID 17786339].
IFNA1 is affected by 2,3,7,8-tetrachlorodibenzodioxine [PMID 16704738]; 5-fluorouracil [PMID 17971768]; Resveratrol [PMID 23452621]; Selenium [PMID 21481475]; Silver [PMID 22342292]; actinomycin D [PMID 15937643]; cadmium atom [PMID 21481475]; cadmium selenide [PMID 22342292]; curcumin [PMID 17979888, 23452621]; dacarbazine [PMID 16078447]; desipramine [PMID 15885359]; dioxygen [PMID 23452621]; fluoxetine [PMID 15885359]; fragrance [PMID 24768652]; fullerene [PMID 22342292]; genistein [PMID 23452621]; metformin [PMID 29309887]; nickel atom [PMID 24768652]; paclitaxel [PMID 29309887]; parthenolide [PMID 16921510]; protein kinase inhibitor [PMID 28003376]; quercitrin [PMID 25193878]; ruxolitinib [PMID 22941906]; tamoxifen [PMID 19155303]; titanium dioxide [PMID 22342292].
IFNA1 is affected by tofacitinib [PMID 22941906]; zidovudine [PMID 9612607].